Caption: Schematic representation of the anthocyanin biosynthetic pathway. CHS, chalcone synthase; CHI, chalcone isomerase; F3H, flavanone 3-hydroxylase; F3′H, flavonoid 3′-hydroxylase; F3′5′H, flavonoid 3′,5′-hydroxylase; DFR, dihydroflavonol 4-reductase; ANS, anthocyanidin synthase; UFGT, flavonoid 3-O-glucosyltransferase; FLS, flavonol synthase. The “*” means multiplication.
Paper: Anthocyanin Biosynthesis and Degradation Mechanisms in Solanaceous Vegetables: A Review. Ying Liu, et al. Front Chem. 2018;6:52. PMC5855062, F4
Pathway figure: Schematic representation of the anthocyanin biosynthetic pathway
